Organism: Mus musculus

Ligands in cell-cell communication lists:
Egf (Pro-epidermal growth factor): listed by NicheNet v1, Yuzwa 2016; predicted
F2 (Prothrombin): listed by NicheNet v1, Yuzwa 2016; predicted
Fgf2 (Fibroblast growth factor 2): listed by NicheNet v1, Yuzwa 2016; predicted
Igf2 (Insulin-like growth factor 2): listed by NicheNet v1, Yuzwa 2016; predicted
Pomc (Pro-opiomelanocortin): listed by NicheNet v1, Yuzwa 2016; predicted
Tgfb1 (Transforming growth factor beta-1 proprotein): listed by NicheNet v1, Yuzwa 2016; predicted
Tgfb2 (Transforming growth factor beta-2 proprotein): listed by NicheNet v1, Yuzwa 2016; predicted
Tnfrsf11b (Tumor necrosis factor receptor superfamily member 11B): listed by NicheNet v1, Yuzwa 2016; most lists have ligand and receptor the other way round; predicted
Vegfa (Vascular endothelial growth factor A, long form): listed by NicheNet v1, Yuzwa 2016; predicted
Efemp1 (EGF-containing fibulin-like extracellular matrix protein 1): listed by NicheNet v1; predicted
Hc: listed by NicheNet v1; predicted
Hgf (Hepatocyte growth factor): listed by NicheNet v1; predicted
Itgb1 (Integrin beta-1): listed by NicheNet v1; most lists have ligand and receptor the other way round; predicted
LACRT: listed by Yuzwa 2016
Met (Hepatocyte growth factor receptor): listed by Yuzwa 2016
Pvr: listed by NicheNet v1; most lists have ligand and receptor the other way round; predicted
Sgpp1 (Sphingosine-1-phosphate phosphatase 1): listed by Yuzwa 2016

Receptor: Vtn
Protein name: Vitronectin